Pathway figure: Activation of nuclear factorKB: Canonical and non-canonical pathways
Paper: API2-MALT1 oncoprotein promotes lymphomagenesis via unique program of substrate ubiquitination and proteolysis. Shaun Rosebeck, et al. World J Biol Chem. 2016 Feb 26;7(1):128-137. PMC4768116, F2
Possible Homo sapiens genes, matched automatically to the figure's text: BCR, TLR4, CD40, BCL10, MALT1, RELB, RELA

Caption: Activation of nuclear factor-κB: Canonical and non-canonical pathways. The NF-κB family comprises five members characterized by the presence of a Rel homology domain, which mediates DNA binding and dimerization. To allow prompt and efficient activation in response to stimuli, NF-κB dimers are sequestered in the cytoplasm in an inactive form via interaction with IκB proteins. Activation of NF-κB quickly follows ligand-induced stimulation of a variety of receptors, including TNF, IL-1, Toll-like, and BCR and TCR. The two principal signaling mechanisms that lead to activation of specific NF-κB heterodimers are the canonical and non-canonical pathways. In the case of canonical signaling, receptor-mediated signaling is transmitted via recruitment and/or activation of various upstream signaling components that promote activation of the IKK complex, which consists of catalytic kinase subunits IKKα and IKKβ and a regulatory scaffold protein called NF-κB essential modulator (NEMO; also called IKKγ). Once the IKK complex is activated, the steps directing canonical NF-κB stimulation are generally shared, regardless of the upstream stimulus. Selectivity is thought to reside mostly in the unique, “private” pathways utilized by distinct receptors for communication with the IKK complex. In the case of antigen receptors, assembly of the CBM signalosome is critical for this to occur. Upon activation of the IKK complex, the IKKβ kinase subunit phosphorylates IκBα, marking it for lysine (K)48-linked ubiquitination and subsequent degradation via the proteasome, which represents the commitment step for canonical NF-κB activation. Newly freed NF-κB heterodimers, most commonly RelA (p65) and p50, translocate to the nucleus where they bind target sites within the promoters of a vast array of responsive genes to induce expression. Notably, the gene encoding IκBα is directly regulated by NF-κB and its synthesis serves as a negative feedback loop, thus attenuating and resetting the canonical NF-κB machinery. In contrast to the multitude of stimuli and signaling intermediates that activate canonical NF-κB, a relatively small number of cell-surface receptors promote non-canonical NF-κB activation. These include the BAFF, LT-β, and CD40 TNF superfamily receptors. Stimulation of non-canonical NF-κB centers on stabilization and activation of the critical upstream regulator, NIK. In resting cells, NIK is targeted for K48-linked ubiquitination and proteasomal degradation by a complex of proteins that includes cIAP1, cIAP2, TRAF2 and TRAF3, which together function as a “destruction complex” and constitutively represses NIK activity. Ligand binding to selective TNF superfamily receptors promotes degradation of TRAF3, the protein which links NIK to cIAP1/2 and TRAF2, thereby freeing NIK from the destruction complex and allowing its stabilization and activation. Then, NIK phosphorylates and activates the IKKα kinase subunit, which in turn phosphorylates the NF-κB2 precursor p100, targeting it for partial proteasomal degradation to p52. Like IκBα, p100 contains C-terminal ankyrin repeats that are responsible for cytoplasmic retention of RelB/p100 complexes in unstimulated cells. Freed RelB/p52 dimers also undergo nuclear translocation and drive transcription of appropriate genes in a manner analogous to the canonical RelA/p50 heterodimer complexes. Unlike canonical NF-κB signal termination, negative regulation of non-canonical NF-κB is less well-characterized. It appears to depend on reciprocal IKKα-dependent phosphorylation of NIK on C-terminal serine residues, which leads to TRAF/cIAP complex-independent NIK destabilization. However, more work is needed to fully define the mechanism involved in attenuating the non-canonical NF-κB signaling pathway. CARMA: CARD and membrane-associated guanylate kinase-like domain-containing protein; NF-κB: Nuclear factor-κB; MALT: Mucosa-associated lymphoid tissue; IκB: Inhibitor of NF-κB; IL: Interleukin; IKK: IκB kinase; BAFF: B-cell activating factor belonging to the TNF family; LT: Lymphotoxin; NIK: NF-κB-inducing kinase; BCR: B-cell receptor; TCR: T-cell antigen receptor.
